MNXR171215: phthioceranic/hydroxyphthioceranic acid synthase

Reaction: hexadecanoyl-[(hydroxy)phthioceranic acid synthase] (MNXM1091054) + 7 (S)-methylmalonyl-CoA (MNXM1107904) + 14 NADPH (MNXM738702) = C37-phthioceranyl-[(hydroxy)phthioceranic acid synthase] (MNXM1091056) + 7 CO2 (MNXM13) + 14 NADP(+) (MNXM5) + 7 CoA (MNXM727276) + 7 H2O (WATER)
Not balanced or not checked.
EC numbers: 2.3.1.287 (phthioceranic/hydroxyphthioceranic acid synthase)

The same reaction in each source database:
- Rhea 58908: hexadecanoyl-[(hydroxy)phthioceranic acid synthase] + 7 (S)-methylmalonyl-CoA + 14 NADPH + 21 H(+) = C37-phthioceranyl-[(hydroxy)phthioceranic acid synthase] + 7 CO2 + 14 NADP(+) + 7 CoA + 7 H2O
